Schematic diagram of Cryptococcus neoformans bisexual mating
Mechanisms of Uniparental Mitochondrial DNA Inheritance in Cryptococcus neoformans. Rachana Gyawali, et al. Mycobiology. 2011 Dec;39(4):235-242. PMC3385124, Fig. 1

Schematic diagram of Cryptococcus neoformans bisexual mating. a and α represent cells of the opposite mating type controlled by the mating type locus (MAT). In response to mating induction, the α cell usually produces a conjugation tube, after which cell fusion takes place. Important events that take place during sexual development are shown in the figure. The genes on the right show the key known components involved in mating. For example, pheromone genes, components of the Cpk1 mitogen-activated protein (MAP) kinase pathway [], and the HMG domain transcription factor Mat2 are important for cell fusion [], whereas the homeodomain transcription factors Sxi1α and Sxi2a are necessary for the dikaryotic hyphae formation [, ]. The zinc finger transcription factor Znf2 is crucial for hyphal formation in both unisexual and bisexual mating []. Dmc1 is the meiotic recombinase which plays a role in homologous recombination during meiosis [].

Candidate Homo sapiens genes, from OCR of the figure and alias matching: ZNF2, SPEF1, MAT2A, TUBE1, DMC1
